Caption: Pathway of intracellular activity by zinc signal via ZnR/GPR39. Zinc signaling via ZnR/GPR39 activates MAPK/ERK via Gαq, which is involved in cell survival and proliferation, angiogenesis, inflammatory responses, and vascular tone.
Paper: Zinc in Cardiovascular Functions and Diseases: Epidemiology and Molecular Mechanisms for Therapeutic Development. Takafumi Hara, et al. Int J Mol Sci. 2023 Apr;24(8). PMC10139119, F5
Pathway figure: Intracellular activity by zinc signal via ZnR/GPR39
